EC 3.6.3.20: glycerol-3-phosphate-transporting ATPase (BRENDA)
Reaction: ATP + H2O + glycerol-3-phosphate/out = ADP + phosphate + glycerol-3-phosphate/in
Class: Hydrolases > Acting on acid anhydrides > Acting on acid anhydrides to catalyse transmembrane movement of substances
Synonyms: G3P transporter, G3Pp, GlpT, GltP, glycerol 3-phosphate transporter, glycerol-3-phosphate antiporter, glycerol-3-phosphate permease, glycerol-3-phosphate transporter, More, sn-glycerol-3-phosphate ATP binding cassette transporter, sn-glycerol-3-phosphate transport system permease protein upgA, sn-glycerol-3-phosphate transport system permease protein upgE, sn-glycerol-3-phosphate transporter, UgpB-AEC2